Organism: Dengue virus 4 Thailand/0348/1991
EC: 3.4.21.91, 3.6.1.15, 3.6.4.13, 2.1.1.56, 2.1.1.57, 2.7.7.48
Specific function: Plays a role in virus budding by binding to the cell membrane and gathering the viral RNA into a nucleocapsid that forms the core of a mature virus particle. During virus entry, may induce genome penetration into the host cytoplasm after hemifusion induced by the surface proteins. Can migrate to the cell nucleus where it modulates host functions. Overcomes the anti-viral effects of host EXOC1 by sequestering and degrading the latter through the proteasome degradation pathway.Inhibits RNA silencing by interfering with host Dicer.Prevents premature fusion activity of envelope proteins in trans-Golgi by binding to envelope protein E at pH6.0. After virion release in extracellular space, gets dissociated from E dimers.Acts as a chaperone for envelope protein E during intracellular virion assembly by masking and inactivating envelope protein E fusion peptide. prM is the only viral peptide matured by host furin in the trans-Golgi network probably to avoid catastrophic activation of the viral fusion activity in acidic Golgi compartment prior to virion release. prM-E cleavage is inefficient, and many virions are only partially matured. These uncleaved prM would play a role in immune evasion.May play a role in virus budding. Exerts cytotoxic effects by activating a mitochondrial apoptotic pathway through M ectodomain. May display a viroporin activity.Binds to host cell surface receptor and mediates fusion between viral and cellular membranes. Envelope protein is synthesized in the endoplasmic reticulum in the form of heterodimer with protein prM. They play a role in virion budding in the ER, and the newly formed immature particle is covered with 60 spikes composed of heterodimer between precursor prM and envelope protein E. The virion is transported to the Golgi apparatus where the low pH causes dissociation of PrM-E heterodimers and formation of E homodimers. prM-E cleavage is inefficient, and many virions are only partially matured. These uncleaved prM would play a role in immune evasion.Involved in immune evasion, pathogenesis and viral replication. Once cleaved off the polyprotein, is targeted to three destinations: the viral replication cycle, the plasma membrane and the extracellular compartment. Essential for viral replication. Required for formation of the replication complex and recruitment of other non-structural proteins to the ER-derived membrane structures. Excreted as a hexameric lipoparticle that plays a role against host immune response. Antagonizing the complement function. Binds to the host macrophages and dendritic cells. Inhibits signal transduction originating from Toll-like receptor 3 (TLR3).Disrupts the host endothelial glycocalyx layer of host pulmonary microvascular endothelial cells, inducing degradation of sialic acid and shedding of heparan sulfate proteoglycans. NS1 induces expression of sialidases, heparanase, and activates cathepsin L, which activates heparanase via enzymatic cleavage. These effects are probably linked to the endothelial hyperpermeability observed in severe dengue disease.Component of the viral RNA replication complex that functions in virion assembly and antagonizes the host immune response.Required cofactor for the serine protease function of NS3. May have membrane-destabilizing activity and form viroporins (By similarity).Displays three enzymatic activities: serine protease, NTPase and RNA helicase. NS3 serine protease, in association with NS2B, performs its autocleavage and cleaves the polyprotein at dibasic sites in the cytoplasm: C-prM, NS2A-NS2B, NS2B-NS3, NS3-NS4A, NS4A-2K and NS4B-NS5. NS3 RNA helicase binds RNA and unwinds dsRNA in the 3' to 5' direction.Regulates the ATPase activity of the NS3 helicase activity. NS4A allows NS3 helicase to conserve energy during unwinding. Plays a role in the inhibition of the host innate immune response. Interacts with host MAVS and thereby prevents the interaction between DDX58 and MAVS. In turn, IFN-beta production is impaired. Interacts with host AUP1 which mediates induction of lipophagy in host cells and facilitates production of virus progeny particles (By similarity).Functions as a signal peptide for NS4B and is required for the interferon antagonism activity of the latter.Induces the formation of ER-derived membrane vesicles where the viral replication takes place. Inhibits interferon (IFN)-induced host STAT1 phosphorylation and nuclear translocation, thereby preventing the establishment of cellular antiviral state by blocking the IFN-alpha/beta pathway.Replicates the viral (+) and (-) RNA genome, and performs the capping of genomes in the cytoplasm. NS5 methylates viral RNA cap at guanine N-7 and ribose 2'-O positions. Besides its role in RNA genome replication, also prevents the establishment of cellular antiviral state by blocking the interferon-alpha/beta (IFN-alpha/beta) signaling pathway. Inhibits host TYK2 and STAT2 phosphorylation, thereby preventing activation of JAK-STAT signaling pathway (By similarity). May reduce immune responses by preventing the recruitment of the host PAF1 complex to interferon-responsive genes (By similarity).
Domains: FtsJ (PF01728), Flavi_DEAD (PF07652), Flavi_capsid (PF01003), Flavi_glycop_C (PF02832), Flavi_glycoprot (PF00869), Flavi_M (PF01004), Flavi_NS1 (PF00948), Flavi_NS2A (PF01005), Flavi_NS2B (PF01002), Flavi_NS4A (PF01350), Flavi_NS4B (PF01349), Flavi_NS5 (PF00972), Flavi_propep (PF01570), Peptidase_S7 (PF00949)

## Gene Ontology
Biological process: mitigation of host immune response by virus; viral RNA genome replication; suppression by virus of host type I interferon-mediated signaling pathway; fusion of virus membrane with host endosome membrane; clathrin-dependent endocytosis of virus by host cell; induction by virus of host autophagy; pore formation by virus in membrane of host cell; protein oligomerization; suppression by virus of host MAVS activity; suppression by virus of host STAT2 activity; suppression by virus of host TYK2 activity; virion attachment to host cell
Cellular component: integral to membrane of host cell; host cell perinuclear region of cytoplasm; host cell mitochondrion; virion membrane; host cell endoplasmic reticulum membrane; viral capsid; host cell nucleus; integral to membrane; viral envelope; extracellular region
Molecular function: mRNA (guanine-N7-)-methyltransferase activity; metal ion binding; ATP binding; RNA helicase activity; double-stranded RNA binding; nucleoside-triphosphatase activity; protein dimerization activity; RNA-directed RNA polymerase activity; mRNA (nucleoside-2'-O-)-methyltransferase activity; structural molecule activity; serine-type endopeptidase activity; ion channel activity

## References
PMID 15476884, PMID 19008861, PMID 20375022

Protein: Genome polyprotein (UniProt Q2YHF0, HMDBP14219)